Pathway figure: Metabolic pathway of 5-fluorouracil
Paper: A predictive factor for the response to S-1 plus cisplatin in gastric cancer. Ikuko Miyazaki, et al. World J Gastroenterol. 2010 Sep 28;16(36):4575-4582. PMC2945490, F1

Caption: Metabolic pathway of 5-fluorouracil. DPD: Dihydropyrimidine dehydrogenase; TS: Thymidylate synthase; TK: Thymidine kinase; TP: Thymidine phosphorylase; UP: Uridine phosphorylase; OPRT: Orotate phosphoribosyl transferase; UK: Uridine kinase.
